Ifna (MGI:MGI:107670)
Organism: Mus musculus
Type: Gene Ontology causal activity model

Annotated activities:
- Ifna acts causally upstream of or within adaptive immune response [direct assay: PMID 17277142]
- Ifna acts causally upstream of or within negative regulation of osteoclast differentiation (occurs in bone marrow macrophage) [direct assay: PMID 17442941]
- Ifna acts causally upstream of or within defense response to virus [direct assay: PMID 23610142]
- Ifna acts causally upstream of or within cellular response to dexamethasone stimulus [direct assay: PMID 21606371]
- Ifna acts causally upstream of or within positive regulation of translation [direct assay: PMID 24795346]
- Ifna acts causally upstream of or within humoral immune response [direct assay: PMID 17277142]
Other statements:
- Ifna (located in extracellular region) [direct assay: PMID 17277142]